cystathionine beta-synthase
Rhea reaction RHEA:10112

Enzyme classification: EC 4.2.1.22, cystathionine beta-synthase
Equation: L-homocysteine + L-serine = L,L-cystathionine + H2O
Left side:
- L-homocysteine [L-homocysteine zwitterion]: CHEBI:58199; formula C4H9NO2S, charge 0; SMILES [NH3+][C@@H](CCS)C(=O)[O-]
- L-serine [L-serine zwitterion]: CHEBI:33384; formula C3H7NO3, charge 0; SMILES [NH3+][C@@H](CO)C(=O)[O-]
Right side:
- L,L-cystathionine [L-cystathionine dizwitterion]: CHEBI:58161; formula C7H14N2O4S, charge 0; SMILES [NH3+][C@@H](CCSC[C@H]([NH3+])C(=O)[O-])C(=O)[O-]
- H2O [water]: CHEBI:15377; formula H2O, charge 0; SMILES O
Reaction SMILES (left to right): [NH3+][C@@H](CCS)C(=O)[O-].[NH3+][C@@H](CO)C(=O)[O-]>>[NH3+][C@@H](CCSC[C@H]([NH3+])C(=O)[O-])C(=O)[O-].[H]O[H]
Status: approved, chemically balanced.
Gene Ontology function: GO:0004122 cystathionine beta-synthase activity
Cross-references: Reactome R-HSA-1614524.5; MetaCyc CYSTATHIONINE-BETA-SYNTHASE-RXN; KEGG R01290

Enzymes curated in Swiss-Prot (13 proteins, 12 organisms):
- Aeropyrum pernix (strain ATCC 700893 / DSM 11879 / JCM 9820 / NBRC 100138 / K1): cysO, Protein CysO (Q9YBL2; experimental; PMID:12644499, PMID:16005886)
- Apis mellifera (Honeybee): CBS, Cystathionine beta-synthase (Q2V0C9; experimental; PMID:29275181)
- Caenorhabditis elegans: cbs-1, Cystathionine beta-synthase cbs-1 (G5EFH8; experimental; PMID:22240119); cbs-2, Putative cystathionine beta-synthase cbs-2 (Q9N4K2; by similarity)
- Homo sapiens (Human): CBS, Cystathionine beta-synthase (P35520; experimental; PMID:20506325, PMID:23974653, PMID:23981774, PMID:25044645)
- Mycobacterium tuberculosis (strain ATCC 25618 / H37Rv): cbs, Cystathionine beta-synthase (P9WP51; physiological direction left-to-right; experimental; PMID:35749503)
- Dictyostelium discoideum (Social amoeba): cysB, Cystathionine beta-synthase (P46794)
- Macaca fascicularis (Crab-eating macaque) (Cynomolgus monkey): CBS, Cystathionine beta-synthase (Q58H57; by similarity)
- Mus musculus (Mouse): Cbs, Cystathionine beta-synthase (Q91WT9; by similarity)
- Mycobacterium tuberculosis (strain CDC 1551 / Oshkosh): cbs, Cystathionine beta-synthase (P9WP50; physiological direction left-to-right; by similarity)
- Oryctolagus cuniculus (Rabbit): CBS, Cystathionine beta-synthase (Q9N0V7; by similarity)
- Rattus norvegicus (Rat): Cbs, Cystathionine beta-synthase (P32232; by similarity)
- Saccharomyces cerevisiae (strain ATCC 204508 / S288c) (Baker's yeast): CYS4, Cystathionine beta-synthase (P32582)

Literature: PMID:29630349, PMID:23143240, PMID:6838228, PMID:23143241
